Sec62 (MGI:MGI:1916526)
GO-CAM causal activity model. Organism: Mus musculus.

Annotated activities:
- Sec62 acts causally upstream of or within post-translational protein targeting to endoplasmic reticulum membrane [sequence orthology: PMID 22375059]
Other statements:
- Sec62 (located in membrane) [sequence orthology: PMID 22375059]